MNXR174972: oligopeptide-transporting ATPase

Reaction: H(+) (MNXM1) [side 1] + ADP (MNXM40333) [side 1] + viomycin (MNXM737072) [side 1] + phosphate (MNXM9) [side 1] = ATP (MNXM3) [side 1] + viomycin (MNXM737072) [side 2] + H2O (WATER) [side 1]
Mass and charge balanced. Transport between compartments.
Compounds:
- H(+) (MNXM1; mnx:PROTON), H, charge 1, SMILES [H+]
- ADP (MNXM40333; chebi:456216), C10H12N5O10P2, charge -3, SMILES NC1=NC=NC2=C1N=CN2[C@@H]1O[C@H](COP(=O)([O-])OP(=O)([O-])[O-])[C@@H](O)[C@H]1O
- viomycin (MNXM737072; chebi:60081), C25H46N13O10, charge 3, SMILES NC(=O)N/C=C1\NC(=O)[C@H](CO)NC(=O)[C@H](CO)NC(=O)[C@@H](NC(=O)C[C@@H]([NH3+])CCC[NH3+])CNC(=O)[C@H]([C@H]2C[C@H](O)NC(=[NH2+])N2)NC1=O
- phosphate (MNXM9; chebi:43474), HO4P, charge -2, SMILES [H]OP(=O)([O-])[O-]
- ATP (MNXM3; chebi:30616), C10H12N5O13P3, charge -4, SMILES NC1=NC=NC2=C1N=CN2[C@@H]1O[C@H](COP(=O)([O-])OP(=O)([O-])OP(=O)([O-])[O-])[C@@H](O)[C@H]1O
- H2O (WATER; mnx:WATER), H2O, charge 0, SMILES [H]O[H]
EC numbers: 3.6.3.23 (Transferred entry: 7.4.2.6)

The same reaction in each source database:
- ModelSEED rxn18662 (oligopeptide-transporting ATPase; 3.6.3.23-RXN.ce.metaexp.VIOMYCIN_VIOMYCIN; ATP phosphohydrolase (oligopeptide-importing); oligopeptide permease): H2O [inside] + ATP [inside] + Viomycin [outside] = ADP [inside] + Phosphate [inside] + H+ [inside] + Viomycin [inside]
